Possible Homo sapiens genes, matched automatically to the figure's text: EPO, BNIP3, SESN3, HSF1, MTOR, GSK3B, CTNNB1, EGFR, GATA6

Caption: Common inflammatory and oxidative stress-related signaling pathways for traumatic brain injury and glioma. Activation of inflammation and oxidative stress are reported in both traumatic brain injury and glioma, and both conditions share a common network of signaling for downstream functions. Specifically, in the cases of oxidative stress or inflammation in the brain, more ROS could thus be generated. Several cancer-specific external stimuli like the TNF-α, could lead to a decrease in the mitochondrial membrane potential that activates ROS generation. Besides, the NADPH oxidase (NOXs) family proteins are one of the main producers of ROS in various cancers, as well as in traumatic brain injuries. And specific signals like TGF-β, MAPK, AKT, ERK and various others, could lead to conformational changes in the NOX complex and increase ROS generation. Another important pathway that acts on glioma and traumatic brain injury in a similar manner is hypoxia-inducing factor 1 (HIF-1), which could be upregulated due to the inhibition of degradation via PHD inactivation. HIF-1 could increase the expression of glucose transporter 3 (GLUT3), erythropoietin (EPO), VEGF, as well as BNIP3. Besides, nuclear factor-κB (NF-κB) can increase the production of ROS, which can also be regulated by the Ras-Raf-MEK pathway via regulating GATA-6. Transcriptional enhancement of HSF1 by Ras could activate the SESN1 and SESN3 genes to promote the production of ROS. TGFβ also increases the production of ROS through activating GSK3β and mTOR signaling pathways in mitochondria, as well as inhibiting antioxidant enzymes, like the SOD and glutathione peroxidase (GPx).
Paper: The Promoting Effect of Traumatic Brain Injury on the Incidence and Progression of Glioma: A Review of Clinical and Experimental Research. Yu-Long Lan, et al. J Inflamm Res. 2021;14:3707-3720. PMC8350857, F2
Pathway figure: Promoting Effect of Traumatic Brain Injury on the Incidence and Progression of Glioma: A Review of Clinical and Experimental Research
